L-threonine degradation via oxydo-reductase pathway in Aliivibrio salmonicida (strain LFI1238) (Vibrio salmonicida (strain LFI1238))

Class: Amino-acid degradation

Sub-pathway: glycine from L-threonine
Step 1 of 2: L-threonine 3-dehydrogenase, gene tdh (VSAL_II0837), UniProt B6ESA4, EC 1.1.1.103
  L-threonine + NAD(+) = (2S)-2-amino-3-oxobutanoate + NADH + H(+) [RHEA:13161]
  Cofactors: Zn(2+)
  Location: Cytoplasm
  Evidence for the pathway: by sequence model
